Gene cluster studied by experiment.
Organism: Bacteroides thetaiotaomicron
Genome: AE015928.1, 4751337-4757726
Loci: BT_3663-BT_3667
Evidence: microarray
PMID: 16968696

Genes in order:

BT_3663, 1-1362 (+): CAZyme, GH43_10
BT_3664, 1374-3290 (+): CAZyme, GH97
BT_3665, 3409-5052 (+): CAZyme, GH29
BT_3666, 5064-5453 (+)
BT_3667, 5530-6390 (-): transcription factor, HTH_AraC,HTH_AraC,HTH_AraC,DBD-SUPERFAMILY + 0036286,DBD-SUPERFAMILY + 0035607,DBD-SUPERFAMILY + 0035607

The entry described above is lactose,host glycan degradation locus of Bacteroides thetaiotaomicron (PUL0359).